MAPKAPK5: innate immunity interactions
Curated in InnateDB. Organism: Homo sapiens.

- MAPK11 interacts with MAPKAPK5 (phosphorylation reaction). in-gel kinase assay, PMID 9628874
- MAPK12 interacts with MAPKAPK5 (phosphorylation reaction). in-gel kinase assay, PMID 9628874
- MAPKAPK5 interacts with MAPK13 (phosphorylation reaction). in-gel kinase assay, PMID 9628874
- MAPKAPK5 interacts with MAPK14 (physical association). anti tag coimmunoprecipitation, PMID 11157753
- Phosphorylation of MAPKAPK5 by SRPK1 (phosphorylation reaction; SRPK1 as enzyme, MAPKAPK5 as enzyme target). protein kinase assay, PMID 23602568